Relations of Homo sapiens CHN2 in Comparative Toxicogenomics Database, through Pathway Commons
Pathway Commons computed the links between genes from records about chemicals. Many just mean that two genes share a chemical or a treatment in the cited papers.

CHN2 has its expression controlled by NOG [PMID 27188386].
CHN2 is affected by 17beta-estradiol [PMID 20660070, 23019147]; 2,2',5,5'-tetrachlorobiphenyl [PMID 36804509]; 2,3,7,8-tetrachlorodibenzodioxine [PMID 15034205, 20106945, 21215274, 21632981]; 4,4'-sulfonyldiphenol [PMID 31601247]; CGP 52608 [PMID 28238834]; N(alpha)-methyl-L-tryptophan [PMID 31054353]; N-Nitrosopyrrolidine [PMID 32234424]; N-methyl-4-phenylpyridinium [PMID 24810058]; O-methyleugenol [PMID 32234424]; Selenium [PMID 19244175]; aflatoxin B1 [PMID 19770486, 20106945, 27153756, 30157460, 32234424]; benzo[a]pyrene [PMID 15034205, 19770486, 20106945, 21632981, 27901495, 30157460 and 2 more]; benzo[e]pyrene [PMID 30157460]; bisphenol A [PMID 31601247]; cadmium atom [PMID 35301059]; cisplatin [PMID 27594783]; cyclosporin A [PMID 19770486, 20106945, 25562108]; dibenzo[a,l]pyrene [PMID 31255691]; dorsomorphin [PMID 27188386]; doxorubicin [PMID 29803840]; fulvestrant [PMID 31601247]; genistein [PMID 23019147]; hydralazine [PMID 17183730]; hydrogen peroxide [PMID 18951874]; leflunomide [PMID 24136188, 28988120].
CHN2 is affected by methapyrilene [PMID 30157460]; methylmercury chloride [PMID 28001369]; naphthoquinone [PMID 23811387]; paracetamol [PMID 22230336, 29067470, 33387578]; perfluorononanoic acid [PMID 32588087]; phenylmercury acetate [PMID 26272509, 27188386]; progesterone [PMID 20660070]; quercetin [PMID 21632981]; sodium arsenite [PMID 29301061]; sunitinib [PMID 31533062]; thimerosal [PMID 27188386]; trichostatin A [PMID 24935251, 26272509, 27188386]; valproic acid [PMID 17183730, 23179753, 24383497, 26272509, 27188386]; vorinostat [PMID 27188386].
CHN2 is in a complex with RORA.